IP6K2 (inositol hexakisphosphate kinase 2)
Signalling relations curated in SPIKE. Organism: Homo sapiens.

Interacts with: PLSCR1 (IP) [PMID 16189514, 16713569]